# The Reticulon (Reticulon) Family (TC 8.A.102)

Transporter Classification Database family. Class 8: Accessory Factors Involved in Transport; subclass 8.A: Auxiliary transport proteins. 16 transport systems.

8.A.102.1.1  Reticulon-like protein B6 of 253 aas and 4 TMSs, RTNLB6.
  Example: RTNLB6 of Arabidopsis thaliana (Mouse-ear cress)
  Protein: RTNLB6 (Q6DBN4) - Reticulon-like protein B6 - Arabidopsis thaliana (Mouse-ear cress) - 4 TMS - Endoplasmic reticulum membrane / Multi-pass membrane protein

8.A.102.1.2  Reticulon-3, Rtn3, of 964 aas and 3 - 4 TMSs at the C-terminus of the protein. May be involved in membrane trafficking in the early secretory pathway. Rtn3 inhibits BACE1 activity and amyloid precursor protein processing and may induce the caspase-8 cascade and apoptosis. May also favor BCL2 translocation to the mitochondria upon endoplasmic reticulum stress, and induces the formation of endoplasmic reticulum tubules (Yamamoto et al. 2014).
  Example: Rtn3 of Mus musculus (Mouse)
  Protein: Rtn3 (Q9ES97) - Reticulon-3 - Mus musculus (Mouse) - 2 TMS - Endoplasmic reticulum membrane / Multi-pass membrane protein

8.A.102.1.3  Reticulon-1 isoform X2, Rtn1, of 433 aas and 4 TMSs.
  Example: Rtn1 of Apis mellifera
  Protein: XP_006561769.1 - PREDICTED: reticulon-1 isoform X2 - Apis mellifera - 2 TMS

8.A.102.1.4  Reticulon-like protein 1, RTN1 of 295 aas and 2 or 4 TMSs, if 2, one is near the N-terminus and one is near the C-terminus; if 4, two are near the N-terminus and 2 are near the C-terminus. It may act together with RTN2 (TC# 8.A.102.1.8, Sey1 (1.N.5.1.6) and/or Lunapark, LNP1 (8.A.109.1.1).
  Example: RTN1 of Saccharomyces cerevisiae (Baker's yeast)
  Protein: RTN1 (Q04947) - Reticulon-like protein 1 - Saccharomyces cerevisiae (strain ATCC 204508 / S288c) (Baker's yeast) - 2 TMS - Endoplasmic reticulum membrane / Multi-pass membrane protein

8.A.102.1.5  Reticulon-like protein of 216 aas and 4 TMSs.
  Example: RTN protein of Pfiesteria piscicida (Dinoflagellate)
  Protein: E8Z6G5 - Reticulon-like protein - Pfiesteria piscicida (Dinoflagellate) - 4 TMS - Endoplasmic reticulum membrane / Multi-pass membrane protein

8.A.102.1.6  Reticulon-3B, RTN3B, isoform X5 of 220 aas and 4 TMSs
  Example: RTN3B protein of Oryzias latipes (Japanese rice fish;Japanese killifish)
  Protein: XP_020567480.1 - reticulon-3-B isoform X5 - Oryzias latipes - 4 TMS

8.A.102.1.7  Reticulon-like protein B13, RTNLB13, of 206 aas and 4 TMSs, the smallest of the 21 reticulon-like proteins in A. thaliana (Chow et al. 2018). A curvature-sensing amphipathic (APH) helix in the C-terminus of RTNLB13 is conserved in all endoplasmic reticulum shaping reticulons in Arabidopsis thaliana (Brooks et al. 2021). Reticulons with the closest evolutionary relationship to RTNLB13 contain curvature-sensing APHs in the same location with sequence conservation, but a more distantly-related branch of reticulons developed a ~ 20-residue linker between the transmembrane domain and APH. This may facilitate functional flexibility as previous studies have linked these isoforms not only to ER remodeling but to other cellular activities (Brooks et al. 2021).
  Example: RTNBLB13 of Arabidopsis thaliana (Mouse-ear cress)
  Protein: RTNLB13 (O64837) - Reticulon-like protein B13 - Arabidopsis thaliana (Mouse-ear cress) - 4 TMS - Endoplasmic reticulum membrane / Multi-pass membrane protein

8.A.102.1.8  Reticulon-like protein 2, RTN2, of 393 aas and 2, 3 or 4 TMSs. Functions together with Sey1 (TC# 1.N.5.1.6) as well as RTN1 (TC# 8.A.102.1.4), YOP1 of the DP1 family and LNP1 (P38878; 8.A.109.1.4) to promote ER membrane fusion and reorganization (Hu and Rapoport 2016).
  Example: RTN2 of Saccharomyces cerevisiae (Baker's yeast)
  Protein: RTN2 (Q12443) - Reticulon-like protein 2 - Saccharomyces cerevisiae (strain ATCC 204508 / S288c) (Baker's yeast) - 2 TMS - Endoplasmic reticulum membrane / Multi-pass membrane protein

8.A.102.1.9  Reticulon 1, RTN1 or NSP, of 776 aas and 2 C-terminal TMSs. Regluates calcium channel CaV2.2 by direct interaction with domain 4 (Mallmann et al. 2019).
  Example: RTN1 of Homo sapiens
  Protein: RTN1 (Q16799) - Reticulon-1 - Homo sapiens (Human) - 2 TMS - Endoplasmic reticulum membrane / Multi-pass membrane protein

8.A.102.1.10  Reticulon, a reticulophagy receptor, RTN3 with two C-terminal TMSs and maybe one N-terminal TMS (Yang and Klionsky 2020).
  Example: RTN3 of Ophiophagus hannah (King cobra) (Naja hannah)
  Protein: V8NAX5 - Reticulon - Ophiophagus hannah (King cobra) - 2 TMS - Endoplasmic reticulum membrane / Multi-pass membrane protein

8.A.102.2.1  ER membrane reticulon-like protein of 202 aas and 4 TMSs
  Example: RTNL protein of Tetrahymena thermophila
  Protein: TTHERM_00895610 (Q22E66) - Reticulon-like protein - Tetrahymena thermophila (strain SB210) - 4 TMS - Endoplasmic reticulum membrane / Multi-pass membrane protein

8.A.102.2.2  Uncharacterized protein of 180 aas and 4 TMSs.
  Example: UP of Plasmodium malariae
  Protein: SBT79516.1 - conserved Plasmodium protein, unknown function - Plasmodium malariae - 4 TMS

8.A.102.2.3  Putative reticulon domain-containing protein of 219 aas and 4 TMSs.
  Example: Reticulon of Eimeria acervulina (Coccidian parasite)
  Protein: U6GPW6 - Reticulon domain-containing protein, putative - Eimeria acervulina (Coccidian parasite) - 4 TMS

8.A.102.2.4  Uncharacterized protein of 188 aas and 4 TMSs.
  Example: UP of Theileria equi
  Protein: XP_004833479.1 - membrane protein, putative - Theileria equi - 4 TMS

8.A.102.2.5  Uncharacterized protein of 183 aas and 4 TMSs.
  Example: UP of Cryptosporidium hominis
  Protein: CUV07185 - CUV07185.1 unnamed protein product - Cryptosporidium hominis - 3 TMS

8.A.102.3.1  
  Protein: FDX1 (P10109) - Adrenodoxin, mitochondrial - Homo sapiens (Human)